Pathway figure: Model for the role of DLC-1 in regulation of germ cell apoptosis
Paper: Cell-nonautonomous inhibition of radiation-induced apoptosis by dynein light chain 1 in Caenorhabditis elegans. T H Morthorst, et al. Cell Death Dis. 2013 Sep;4(9):e799. PMC3789177, F6
Text mining of the figure suggests these Caenorhabditis elegans genes: dlc-1, kri-1, cep-1, egl-1, ced-13, lin-35, ced-9, ced-4, ced-3

Caption: Model for the role of DLC-1 in regulation of germ cell apoptosis. Our data demonstrate that DLC-1 acts cell nonautonomously through the kri-1 pathway in response to IR by indirectly regulating the activity of the proteins EGL-1, CED-13 and LIN-35 to induce germ cell apoptosis
